Niacinamide
Homo sapiens, Comparative Toxicogenomics Database, MeSH D009536

Niacinamide results in increased expression of mRNA:
- CCL20, CXCL8, IL1B, TNF (PMID 22385246)
- MT-CO1, FTH1, TYR (PMID 23738040)
- BAX, MDM2 (PMID 16998810)
- BBC3, BCL2L11 (PMID 26712469)
- PARP1, PITX2 (PMID 29143419)
- SHC1 (PMID 21778425)

Niacinamide results in increased expression of protein:
- MT-CO1, FTH1, TYR (PMID 23738040)
- MMP9, PTGS2 (PMID 24962570)
- PARP1, PITX2 (PMID 29143419)
- BAX (PMID 26712469)
- SHC1 (PMID 21778425)

Niacinamide results in decreased expression of protein:
- CCL2, F3 (PMID 14627904)
- CDKN1A, TP53 (PMID 12782109)
- IL6 (PMID 12727023)
- NAMPT (PMID 26712469)
- SIRT1 (PMID 19928762)
- SOX9 (PMID 24962570)

Niacinamide results in increased cleavage of protein:
- CASP3 (PMID 24962570)
- PARP1 (PMID 26712469)

Niacinamide results in increased phosphorylation of protein:
- EIF4EBP1, MTOR (PMID 19928762)

Niacinamide results in decreased expression of mRNA:
- IL1B (PMID 29594315)
- SIRT1 (PMID 21745208)

Niacinamide results in increased acetylation of protein:
- NABP2 (PMID 26170237)
- PPARGC1A (PMID 19071085)

Niacinamide results in decreased activity of protein:
- SIRT1 (PMID 17103016)
- SIRT2 (PMID 17341628)

Niacinamide results in decreased phosphorylation of protein:
- ACACA (PMID 19071085)

Niacinamide results in increased activity of protein:
- CHUK (PMID 24962570)

Niacinamide results in decreased ubiquitination of protein:
- NABP2 (PMID 26170237)

Interactions in context:
- Niacinamide inhibits the reaction [6,8-diallyl 5,7-dihydroxy 2-(2-allyl 3-hydroxy 4-methoxyphenyl)1-H benzo(b)pyran-4-one results in increased phosphorylation of ACACA protein] (PMID 18482975)
- Niacinamide inhibits the reaction [baicalin inhibits the reaction [oxophenylarsine results in decreased phosphorylation of AKT1 protein]] (PMID 38865859)
- [Berberine co-treated with Niacinamide] results in increased expression of BAX protein (PMID 26712469)
- [Berberine co-treated with Niacinamide] results in increased expression of BBC3 mRNA (PMID 26712469)
- [Berberine co-treated with Niacinamide] results in decreased expression of BCL2 protein (PMID 26712469)
- Niacinamide promotes the reaction [[Oxygen co-treated with Oxygen deficiency] results in decreased expression of BCL2 protein] (PMID 25472572)
- [Berberine co-treated with Niacinamide] results in increased expression of BCL2L11 mRNA (PMID 26712469)
- Niacinamide promotes the reaction [[Oxygen co-treated with Oxygen deficiency] results in increased expression of BCL2L11 protein] (PMID 25472572)
- [Berberine co-treated with Niacinamide] results in increased cleavage of CASP3 protein (PMID 26712469)
- Resveratrol inhibits the reaction [Niacinamide results in increased cleavage of CASP3 protein] (PMID 24962570)
- [Berberine co-treated with Niacinamide] results in increased cleavage of CASP9 protein (PMID 26712469)
- Niacinamide inhibits the reaction [tert-Butylhydroperoxide results in increased expression of CDKN1A protein] (PMID 12782109)
- Resveratrol inhibits the reaction [Niacinamide results in increased activity of CHUK protein] (PMID 24962570)
- Niacinamide inhibits the reaction [Resveratrol inhibits the reaction [TGFB2 protein results in increased expression of COL1A1 mRNA]] (PMID 25707573)
- Niacinamide inhibits the reaction [Resveratrol inhibits the reaction [TGFB2 protein results in increased expression of COL1A2 mRNA]] (PMID 25707573)
- [Niacinamide co-treated with lipopolysaccharide, E. coli O26-B6] results in decreased expression of CXCL8 mRNA (PMID 29594315)
- [Niacinamide results in decreased activity of SIRT1 protein] which results in increased expression of CXCL8 mRNA (PMID 24894820)
- [Niacinamide results in decreased activity of SIRT1 protein] which results in decreased expression of DEFB4A mRNA (PMID 24894820)
- Niacinamide inhibits the reaction [Resveratrol results in decreased phosphorylation of EIF4EBP1 protein] (PMID 19928762)
- [Niacinamide results in decreased activity of SIRT1 protein] which results in increased phosphorylation of EIF4EBP1 protein (PMID 20169165)
- ERCC6 gene mutant form promotes the reaction [N-(oxo-5,6-dihydrophenanthridin-2-yl)-N,N-dimethylacetamide hydrochloride results in decreased abundance of Niacinamide] (PMID 25440059)
- ERCC6 gene mutant form results in increased abundance of Niacinamide (PMID 25440059)
- [Berberine co-treated with Niacinamide] results in increased expression of and results in increased acetylation of FOXO1 protein (PMID 26712469)
- Niacinamide results in increased expression of and results in increased acetylation of FOXO1 protein (PMID 26712469)
- [Berberine co-treated with Niacinamide] results in increased expression of and results in increased acetylation of FOXO3 protein (PMID 26712469)
- Niacinamide inhibits the reaction [icariin inhibits the reaction [[Oxygen co-treated with Oxygen deficiency] results in increased acetylation of and results in increased expression of FOXO3 protein]] (PMID 25472572)
- Niacinamide inhibits the reaction [Resveratrol results in increased expression of FOXO3 protein] (PMID 23022493)
- Niacinamide promotes the reaction [[Oxygen co-treated with Oxygen deficiency] results in increased acetylation of FOXO3 protein] (PMID 25472572)
- Niacinamide results in increased expression of and results in increased acetylation of FOXO3 protein (PMID 26712469)
- Niacinamide inhibits the reaction [Resveratrol inhibits the reaction [TNF protein results in increased expression of ICAM1 protein]] (PMID 24145604)
- [Niacinamide co-treated with Ionomycin co-treated with Tetradecanoylphorbol Acetate] results in increased expression of IFNG mRNA (PMID 29594315)
- [Niacinamide co-treated with Ionomycin co-treated with Tetradecanoylphorbol Acetate] results in increased expression of IL2 mRNA (PMID 29594315)
- Niacinamide inhibits the reaction [Glucose inhibits the reaction [MAFA protein binds to INS promoter]] (PMID 16505238)
- Niacinamide inhibits the reaction [Glucose results in increased expression of INS mRNA] (PMID 16505238)
- Niacinamide inhibits the reaction [Glucose results in increased expression of INS protein] (PMID 16505238)
- Niacinamide inhibits the reaction [[TNF protein co-treated with Resveratrol] results in increased expression of MAP1LC3B protein alternative form] (PMID 24145604)
- Niacinamide inhibits the reaction [baicalin inhibits the reaction [oxophenylarsine results in increased phosphorylation of MAPK8 protein]] (PMID 38865859)
- Niacinamide inhibits the reaction [Resveratrol inhibits the reaction [TNF protein results in increased expression of MMP9 protein]] (PMID 24145604)
- Resveratrol inhibits the reaction [Niacinamide results in increased expression of MMP9 protein] (PMID 24962570)
- Niacinamide inhibits the reaction [Resveratrol results in increased expression of MSRA protein] (PMID 23022493)
- Niacinamide inhibits the reaction [Resveratrol results in decreased phosphorylation of MTOR protein] (PMID 19928762)
- Niacinamide promotes the reaction [trichostatin A results in decreased ubiquitination of NABP2 protein] (PMID 26170237)
- Niacinamide promotes the reaction [trichostatin A results in increased acetylation of NABP2 protein] (PMID 26170237)
- trichostatin A promotes the reaction [Niacinamide results in decreased ubiquitination of NABP2 protein] (PMID 26170237)
- trichostatin A promotes the reaction [Niacinamide results in increased acetylation of NABP2 protein] (PMID 26170237)
- [Berberine co-treated with Niacinamide] results in decreased expression of NAMPT protein (PMID 26712469)
- Niacinamide inhibits the reaction [1-Methyl-4-phenylpyridinium results in decreased activity of OGDH protein] (PMID 18381761)
- [Berberine co-treated with Niacinamide] results in increased cleavage of PARP1 protein (PMID 26712469)
- Niacinamide inhibits the reaction [baicalin inhibits the reaction [oxophenylarsine results in increased cleavage of PARP1 protein]] (PMID 38865859)
- Niacinamide inhibits the reaction [sodium arsenite results in decreased expression of PARP1 protein] (PMID 36958258)
- Niacinamide inhibits the reaction [baicalin inhibits the reaction [oxophenylarsine results in decreased phosphorylation of PDK1 protein]] (PMID 38865859)
- Niacinamide inhibits the reaction [6,8-diallyl 5,7-dihydroxy 2-(2-allyl 3-hydroxy 4-methoxyphenyl)1-H benzo(b)pyran-4-one results in increased phosphorylation of PRKAA1 protein] (PMID 18482975)
- Niacinamide inhibits the reaction [6,8-diallyl 5,7-dihydroxy 2-(2-allyl 3-hydroxy 4-methoxyphenyl)1-H benzo(b)pyran-4-one results in increased phosphorylation of PRKAA2 protein] (PMID 18482975)
- Niacinamide inhibits the reaction [Resveratrol inhibits the reaction [TNF protein results in increased expression of PTGS2 protein]] (PMID 24145604)
- Resveratrol inhibits the reaction [Niacinamide results in increased expression of PTGS2 protein] (PMID 24962570)
- Niacinamide results in increased acetylation of and results in increased phosphorylation of RELA protein (PMID 24962570)
- Resveratrol inhibits the reaction [Niacinamide results in increased phosphorylation of and results in increased acetylation of RELA protein] (PMID 24962570)
- [Niacinamide results in decreased activity of SIRT1 protein] which results in increased phosphorylation of RPS6 protein (PMID 20169165)
- Niacinamide promotes the reaction [[Oxygen deficiency co-treated with Oxygen] results in increased expression of SHC1 protein] (PMID 24557422)
- [Berberine co-treated with Niacinamide] results in decreased expression of SIRT1 protein (PMID 26712469)
- Niacinamide inhibits the reaction [1,5-dihydroxyisoquinoline inhibits the reaction [lipopolysaccharide, E coli O55-B5 results in decreased activity of SIRT1 protein]] (PMID 25517228)
- Niacinamide inhibits the reaction [icariin inhibits the reaction [[Oxygen co-treated with Oxygen deficiency] results in decreased expression of SIRT1 protein]] (PMID 25472572)
- Niacinamide inhibits the reaction [Resveratrol results in increased expression of SIRT1 protein] (PMID 19928762)
- Niacinamide inhibits the reaction [salvin inhibits the reaction [[Oxygen deficiency co-treated with Oxygen] results in decreased expression of SIRT1 protein]] (PMID 24557422)
- Niacinamide promotes the reaction [[Oxygen deficiency co-treated with Oxygen] results in decreased expression of SIRT1 protein] (PMID 24557422)
- [Niacinamide results in decreased activity of SIRT1 protein] promotes the reaction [Hydrogen Peroxide results in increased acetylation of TP53 protein] (PMID 18681908)
- Niacinamide results in decreased activity of [SIRT1 protein results in decreased acetylation of TP53 protein] (PMID 18482975)
- [Niacinamide results in decreased activity of SIRT1 protein] which results in increased susceptibility to Hydrogen Peroxide (PMID 18681908)
- [Berberine co-treated with Niacinamide] results in decreased expression of SIRT2 protein (PMID 26712469)
- [Berberine co-treated with Niacinamide] results in decreased expression of SIRT3 protein (PMID 26712469)
- Niacinamide inhibits the reaction [baicalin inhibits the reaction [oxophenylarsine results in decreased expression of SIRT3 protein]] (PMID 38865859)
- Niacinamide inhibits the reaction [baicalin inhibits the reaction [oxophenylarsine results in decreased activity of SOD2 protein]] (PMID 38865859)
- Niacinamide promotes the reaction [[Oxygen co-treated with Oxygen deficiency] results in decreased expression of SOD2 protein] (PMID 25472572)
- 4(2'-aminoethyl)amino-1,8-dimethylimidazo(1,2-a)quinoxaline inhibits the reaction [Niacinamide results in decreased expression of SOX9 protein] (PMID 24962570)
- Resveratrol inhibits the reaction [Niacinamide results in decreased expression of SOX9 protein] (PMID 24962570)
- Niacinamide inhibits the reaction [platycodin D inhibits the reaction [Glucose results in increased expression of SREBF1 protein]] (PMID 23319015)
- [Berberine co-treated with Niacinamide] results in increased expression of and results in increased acetylation of TP53 protein (PMID 26712469)
- Niacinamide inhibits the reaction [tert-Butylhydroperoxide results in increased expression of TP53 protein] (PMID 12782109)
- Niacinamide results in increased phosphorylation of and results in increased acetylation of TP53 protein (PMID 26712469)

Effects on cell and tissue processes:
- Niacinamide inhibits the reaction [N-(4-(1-benzoylpiperidin-4-yl)butyl)-3-(pyridin-3-yl)acrylamide results in increased alpha-tubulin acetylation], in HEK293 Cells (PMID 24814981)
- [Niacinamide co-treated with Berberine] results in increased apoptotic process, in Hep G2 Cells (PMID 26712469)
- Niacinamide inhibits the reaction [icariin inhibits the reaction [[Oxygen co-treated with Oxygen deficiency] results in increased apoptotic process]], in Caco-2 Cells (PMID 25472572)
- Niacinamide inhibits the reaction [Ropivacaine results in increased apoptotic process], in Neurons, Cell Line, Tumor (PMID 28079261)
- Niacinamide inhibits the reaction [salvin inhibits the reaction [[Oxygen deficiency co-treated with Oxygen] results in increased apoptotic process]], in Hep G2 Cells (PMID 24557422)
- Niacinamide promotes the reaction [Lipopolysaccharides results in increased apoptotic process], in Lung, Epithelial Cells, Cell Line, Tumor (PMID 23363613)
- Niacinamide promotes the reaction [[Oxygen deficiency co-treated with Oxygen] results in increased apoptotic process], in Hep G2 Cells (PMID 24557422)
- [Berberine co-treated with Niacinamide] results in decreased ATP biosynthetic process, in Hep G2 Cells, Mitochondria (PMID 26712469)
- [perfluorooctanoic acid affects ATP metabolic process] which results in decreased abundance of Niacinamide, in Neurons, Cell Line, Tumor (PMID 34029635)
- BCL2L11 protein affects the reaction [Berberine promotes the reaction [Niacinamide results in decreased cell population proliferation]], in Hep G2 Cells (PMID 26712469)
- Berberine promotes the reaction [Niacinamide results in decreased cell population proliferation], in Hep G2 Cells (PMID 26712469)
- Niacinamide affects the reaction [Resveratrol affects cell population proliferation], in Prostate, Cell Line, Tumor (PMID 23248098)
- Niacinamide promotes the reaction [Lipopolysaccharides results in decreased cell population proliferation], in Lung, Epithelial Cells, Cell Line, Tumor (PMID 23363613)
- Niacinamide results in decreased cell population proliferation, in Hep G2 Cells (PMID 26712469)
- SRT1720 affects the reaction [Berberine promotes the reaction [Niacinamide results in decreased cell population proliferation]], in Hep G2 Cells (PMID 26712469)
- Niacinamide inhibits the reaction [baicalin inhibits the reaction [oxophenylarsine results in decreased cellular metabolic process]], in HaCaT Cells (PMID 38865859)
- [Berberine co-treated with Niacinamide] results in increased cellular response to DNA damage stimulus, in Hep G2 Cells (PMID 26712469)
- [Niacinamide co-treated with Berberine] results in decreased glutathione biosynthetic process, in Hep G2 Cells (PMID 26712469)
- [Ribavirin affects heterocycle metabolic process] which results in increased abundance of Niacinamide, in Lung, Cell Line, Tumor (PMID 36529159)
- Niacinamide results in increased histone H3 acetylation, in HEK293 Cells (PMID 21778425)
- [[Polystyrenes results in increased abundance of Microplastics] which affects metabolic process] which results in increased abundance of Niacinamide, in Liver, Epithelial Cells, Cell Line, Transformed (PMID 38065500)
- [Resveratrol results in decreased NAD biosynthetic process] which results in increased abundance of Niacinamide, in HeLa Cells (PMID 25533949)
- Niacinamide inhibits the reaction [sodium arsenite results in increased necroptotic process], in Lung, Cell Line, Tumor (PMID 36958258)
- [Niacinamide co-treated with Berberine] results in increased negative regulation of mitotic cell cycle, in Hep G2 Cells (PMID 26712469)
- Niacinamide inhibits the reaction [Sirolimus results in decreased peptidyl-lysine acetylation], in Urinary Bladder, Cell Line, Tumor, Cytosol (PMID 36214828)
- Niacinamide inhibits the reaction [Sirolimus results in decreased peptidyl-lysine acetylation], in Urinary Bladder, Cell Line, Tumor, Cell Nucleus (PMID 36214828)
- Niacinamide results in increased peptidyl-lysine acetylation, in Urinary Bladder, Cell Line, Tumor, Cytosol (PMID 36214828)
- Niacinamide results in increased peptidyl-lysine acetylation, in Urinary Bladder, Cell Line, Tumor, Cell Nucleus (PMID 36214828)
- Niacinamide affects positive regulation of apoptotic signaling pathway, in Mesenchymal Stem Cells, Cells, Cultured (PMID 24962570)
- Resveratrol inhibits the reaction [Niacinamide affects positive regulation of apoptotic signaling pathway], in Mesenchymal Stem Cells, Cells, Cultured (PMID 24962570)
- Niacinamide affects positive regulation of inflammatory response, in Mesenchymal Stem Cells, Cells, Cultured (PMID 24962570)
- [Berberine co-treated with Niacinamide] results in increased protein acetylation, in Hep G2 Cells (PMID 26712469)
- Niacinamide results in increased protein acetylation, in Hep G2 Cells (PMID 26712469)
- [Uranium affects pyridine metabolic process] which results in decreased abundance of Niacinamide, in Kidney Tubules, Proximal, Epithelial Cells, Cell Line (PMID 35525329)
- [Berberine co-treated with Niacinamide] results in increased reactive oxygen species biosynthetic process, in Hep G2 Cells, Mitochondria (PMID 26712469)
- Niacinamide results in increased reactive oxygen species biosynthetic process, in Hep G2 Cells, Mitochondria (PMID 26712469)
- Niacinamide inhibits the reaction [baicalin inhibits the reaction [[oxophenylarsine results in increased reactive oxygen species metabolic process] which results in increased abundance of Reactive Oxygen Species]], in HaCaT Cells (PMID 38865859)
- Niacinamide inhibits the reaction [icariin inhibits the reaction [[Oxygen co-treated with Oxygen deficiency] results in increased reactive oxygen species metabolic process]], in Caco-2 Cells (PMID 25472572)
- Niacinamide inhibits the reaction [salvin inhibits the reaction [[Oxygen deficiency co-treated with Oxygen] results in increased reactive oxygen species metabolic process]], in Hep G2 Cells (PMID 24557422)
- Niacinamide promotes the reaction [Lipopolysaccharides results in increased reactive oxygen species metabolic process], in Lung, Epithelial Cells, Cell Line, Tumor (PMID 23363613)
- Niacinamide promotes the reaction [[Oxygen deficiency co-treated with Oxygen] results in increased reactive oxygen species metabolic process], in Hep G2 Cells (PMID 24557422)
- Niacinamide affects regulation of chondrocyte differentiation, in Mesenchymal Stem Cells, Cells, Cultured (PMID 24962570)
- Niacinamide inhibits the reaction [Camptothecin affects regulation of glycolytic process], in HL-60 Cells (PMID 9727944)
- Niacinamide inhibits the reaction [[Camptothecin affects regulation of glycolytic process] which results in increased abundance of fructose-1,6-diphosphate], in HL-60 Cells (PMID 9727944)
- [Berberine co-treated with Niacinamide] affects regulation of mitochondrial membrane potential, in Hep G2 Cells, Mitochondria (PMID 26712469)
- Niacinamide inhibits the reaction [baicalin inhibits the reaction [oxophenylarsine affects regulation of mitochondrial membrane potential]], in HaCaT Cells, Mitochondria (PMID 38865859)
- Niacinamide inhibits the reaction [Ropivacaine affects regulation of mitochondrial membrane potential], in Neurons, Cell Line, Tumor (PMID 28079261)
- Niacinamide inhibits the reaction [Camptothecin affects regulation of purine nucleotide metabolic process], in HL-60 Cells (PMID 9727944)
- Niacinamide inhibits the reaction [[Camptothecin affects regulation of purine nucleotide metabolic process] which results in decreased abundance of Adenosine Triphosphate], in HL-60 Cells (PMID 9727944)
- Niacinamide inhibits the reaction [[Camptothecin affects regulation of purine nucleotide metabolic process] which results in decreased abundance of NAD], in HL-60 Cells (PMID 9727944)
- Niacinamide inhibits the reaction [Sirolimus results in decreased wound healing, spreading of cells], in Urinary Bladder, Cell Line, Tumor (PMID 36214828)
- Niacinamide results in increased wound healing, spreading of cells, in Urinary Bladder, Cell Line, Tumor (PMID 36214828)
